cypermethrin
Lampetra fluviatilis, Comparative Toxicogenomics Database, MeSH C017160

Interactions in context:
- cypermethrin inhibits the reaction [Dopamine affects the activity of TAC1 protein] (PMID 11487621)
- cypermethrin inhibits the reaction [Serotonin affects the activity of TAC1 protein] (PMID 11487621)
